A logical model

27_e, RORGT, IL6_e}; level 1 if active inputs are exactly {IL23_e, IL27_e, RORGT, IL6_e, STAT3}; level 1 if active inputs are exactly {IL23_e, IL27_e, RORGT, IL6_e, IL21}; level 1 if active inputs are exactly {IL23_e, IL27_e, RORGT, IL6_e, IL21, STAT3}; level 1 if active inputs are exactly {IL23_e, IL27_e, RORGT, IL6_e, IL23}; level 1 if active inputs are exactly {IL23_e, IL27_e, RORGT, IL6_e, IL23, STAT3}; level 1 if active inputs are exactly {IL23_e, IL27_e, RORGT, IL6_e, IL23, IL21}; level 1 if active inputs are exactly {IL23_e, IL27_e, RORGT, IL6_e, IL23, IL21, STAT3}; level 1 if active inputs are exactly {IL23_e, IL27_e, IL10_e, IL6_e}; level 1 if active inputs are exactly {IL23_e, IL27_e, IL10_e, IL6_e, STAT3}; level 1 if active inputs are exactly {IL23_e, IL27_e, IL10_e, IL6_e, IL21}; level 1 if active inputs are exactly {IL23_e, IL27_e, IL10_e, IL6_e, IL21, STAT3}; level 1 if active inputs are exactly {IL23_e, IL27_e, IL10_e, IL6_e, IL23}; level 1 if active inputs are exactly {IL23_e, IL27_e, IL10_e, IL6_e, IL23, STAT3}; level 1 if active inputs are exactly {IL23_e, IL27_e, IL10_e, IL6_e, IL23, IL21}; level 1 if active inputs are exactly {IL23_e, IL27_e, IL10_e, IL6_e, IL23, IL21, STAT3}; level 1 if active inputs are exactly {IL23_e, IL27_e, IL10_e, RORGT, IL6_e}; level 1 if active inputs are exactly {IL23_e, IL27_e, IL10_e, RORGT, IL6_e, STAT3}; level 1 if active inputs are exactly {IL23_e, IL27_e, IL10_e, RORGT, IL6_e, IL21}; level 1 if active inputs are exactly {IL23_e, IL27_e, IL10_e, RORGT, IL6_e, IL21, STAT3}; level 1 if active inputs are exactly {IL23_e, IL27_e, IL10_e, RORGT, IL6_e, IL23}; level 1 if active inputs are exactly {IL23_e, IL27_e, IL10_e, RORGT, IL6_e, IL23, STAT3}; level 1 if active inputs are exactly {IL23_e, IL27_e, IL10_e, RORGT, IL6_e, IL23, IL21}; level 1 if active inputs are exactly {IL23_e, IL27_e, IL10_e, RORGT, IL6_e, IL23, IL21, STAT3}; level 1 if active inputs are exactly {IL23_e, IL27_e, IL10, IL6_e}; level 1 if active inputs are exactly {IL23_e, IL27_e, IL10, IL6_e, STAT3}; level 1 if active inputs are exactly {IL23_e, IL27_e, IL10, IL6_e, IL21}; level 1 if active inputs are exactly {IL23_e, IL27_e, IL10, IL6_e, IL21, STAT3}; level 1 if active inputs are exactly {IL23_e, IL27_e, IL10, IL6_e, IL23}; level 1 if active inputs are exactly {IL23_e, IL27_e, IL10, IL6_e, IL23, STAT3}; level 1 if active inputs are exactly {IL23_e, IL27_e, IL10, IL6_e, IL23, IL21}; level 1 if active inputs are exactly {IL23_e, IL27_e, IL10, IL6_e, IL23, IL21, STAT3}; level 1 if active inputs are exactly {IL23_e, IL27_e, IL10, RORGT, IL6_e}; level 1 if active inputs are exactly {IL23_e, IL27_e, IL10, RORGT, IL6_e, STAT3}; level 1 if active inputs are exactly {IL23_e, IL27_e, IL10, RORGT, IL6_e, IL21}; level 1 if active inputs are exactly {IL23_e, IL27_e, IL10, RORGT, IL6_e, IL21, STAT3}; level 1 if active inputs are exactly {IL23_e, IL27_e, IL10, RORGT, IL6_e, IL23}; level 1 if active inputs are exactly {IL23_e, IL27_e, IL10, RORGT, IL6_e, IL23, STAT3}; level 1 if active inputs are exactly {IL23_e, IL27_e, IL10, RORGT, IL6_e, IL23, IL21}; level 1 if active inputs are exactly {IL23_e, IL27_e, IL10, RORGT, IL6_e, IL23, IL21, STAT3}; level 1 if active inputs are exactly {IL23_e, IL27_e, IL10, IL10_e, IL6_e}; level 1 if active inputs are exactly {IL23_e, IL27_e, IL10, IL10_e, IL6_e, STAT3}; level 1 if active inputs are exactly {IL23_e, IL27_e, IL10, IL10_e, IL6_e, IL21}; level 1 if active inputs are exactly {IL23_e, IL27_e, IL10, IL10_e, IL6_e, IL21, STAT3}; level 1 if active inputs are exactly {IL23_e, IL27_e, IL10, IL10_e, IL6_e, IL23}; level 1 if active inputs are exactly {IL23_e, IL27_e, IL10, IL10_e, IL6_e, IL23, STAT3}; level 1 if active inputs are exactly {IL23_e, IL27_e, IL10, IL10_e, IL6_e, IL23, IL21}; level 1 if active inputs are exactly {IL23_e, IL27_e, IL10, IL10_e, IL6_e, IL23, IL21, STAT3}; level 1 if active inputs are exactly {IL23_e, IL27_e, IL10, IL10_e, RORGT, IL6_e}; level 1 if active inputs are exactly {IL23_e, IL27_e, IL10, IL10_e, RORGT, IL6_e, STAT3}; level 1 if active inputs are exactly {IL23_e, IL27_e, IL10, IL10_e, RORGT, IL6_e, IL21}; level 1 if active inputs are exactly {IL23_e, IL27_e, IL10, IL10_e, RORGT, IL6_e, IL21, STAT3}; level 1 if active inputs are exactly {IL23_e, IL27_e, IL10, IL10_e, RORGT, IL6_e, IL23}; level 1 if active inputs are exactly {IL23_e, IL27_e, IL10, IL10_e, RORGT, IL6_e, IL23, STAT3}; level 1 if active inputs are exactly {IL23_e, IL27_e, IL10, IL10_e, RORGT, IL6_e, IL23, IL21}; level 1 if active inputs are exactly {IL23_e, IL27_e, IL10, IL10_e, RORGT, IL6_e, IL23, IL21, STAT3}; level 1 if active inputs are exactly {IL23_e, IL21_e, IL6_e}; level 1 if active inputs are exactly {IL23_e, IL21_e, IL6_e, STAT3}; level 1 if active inputs are exactly {IL23_e, IL21_e, IL6_e, IL21}; level 1 if active inputs are exactly {IL23_e, IL21_e, IL6_e, IL21, STAT3}; level 1 if active inputs are exactly {IL23_e, IL21_e, IL6_e, IL23}; level 1 if active inputs are exactly {IL23_e, IL21_e, IL6_e, IL23, STAT3}; level 1 if active inputs are exactly {IL23_e, IL21_e, IL6_e, IL23, IL21}; level 1 if active inputs are exactly {IL23_e, IL21_e, IL6_e, IL23, IL21, STAT3}; level 1 if active inputs are exactly {IL23_e, IL21_e, RORGT, IL6_e}; level 1 if active inputs are exactly {IL23_e, IL21_e, RORGT, IL6_e, STAT3}; level 1 if active inputs are exactly {IL23_e, IL21_e, RORGT, IL6_e, IL21}; level 1 if active inputs are exactly {IL23_e, IL21_e, RORGT, IL6_e, IL21, STAT3}; level 1 if active inputs are exactly {IL23_e, IL21_e, RORGT, IL6_e, IL23}; level 1 if active inputs are exactly {IL23_e, IL21_e, RORGT, IL6_e, IL23, STAT3}; level 1 if active inputs are exactly {IL23_e, IL21_e, RORGT, IL6_e, IL23, IL21}; level 1 if active inputs are exactly {IL23_e, IL21_e, RORGT, IL6_e, IL23, IL21, STAT3}; level 1 if active inputs are exactly {IL23_e, IL21_e, IL10_e, IL6_e}; level 1 if active inputs are exactly {IL23_e, IL21_e, IL10_e, IL6_e, STAT3}; level 1 if active inputs are exactly {IL23_e, IL21_e, IL10_e, IL6_e, IL21}; level 1 if active inputs are exactly {IL23_e, IL21_e, IL10_e, IL6_e, IL21, STAT3}; level 1 if active inputs are exactly {IL23_e, IL21_e, IL10_e, IL6_e, IL23}; level 1 if active inputs are exactly {IL23_e, IL21_e, IL10_e, IL6_e, IL23, STAT3}; level 1 if active inputs are exactly {IL23_e, IL21_e, IL10_e, IL6_e, IL23, IL21}; level 1 if active inputs are exactly {IL23_e, IL21_e, IL10_e, IL6_e, IL23, IL21, STAT3}; level 1 if active inputs are exactly {IL23_e, IL21_e, IL10_e, RORGT, IL6_e}; level 1 if active inputs are exactly {IL23_e, IL21_e, IL10_e, RORGT, IL6_e, STAT3}; level 1 if active inputs are exactly {IL23_e, IL21_e, IL10_e, RORGT, IL6_e, IL21}; level 1 if active inputs are exactly {IL23_e, IL21_e, IL10_e, RORGT, IL6_e, IL21, STAT3}; level 1 if active inputs are exactly {IL23_e, IL21_e, IL10_e, RORGT, IL6_e, IL23}; level 1 if active inputs are exactly {IL23_e, IL21_e, IL10_e, RORGT, IL6_e, IL23, STAT3}; level 1 if active inputs are exactly {IL23_e, IL21_e, IL10_e, RORGT, IL6_e, IL23, IL21}; level 1 if active inputs are exactly {IL23_e, IL21_e, IL10_e, RORGT, IL6_e, IL23, IL21, STAT3}; level 1 if active inputs are exactly {IL23_e, IL21_e, IL10, IL6_e}; level 1 if active inputs are exactly {IL23_e, IL21_e, IL10, IL6_e, STAT3}; level 1 if active inputs are exactly {IL23_e, IL21_e, IL10, IL6_e, IL21}; level 1 if active inputs are exactly {IL23_e, IL21_e, IL10, IL6_e, IL21, STAT3}; level 1 if active inputs are exactly {IL23_e, IL21_e, IL10, IL6_e, IL23}; level 1 if active inputs are exactly {IL23_e, IL21_e, IL10, IL6_e, IL23, STAT3}; level 1 if active inputs are exactly {IL23_e, IL21_e, IL10, IL6_e, IL23, IL21}; level 1 if active inputs are exactly {IL23_e, IL21_e, IL10, IL6_e, IL23, IL21, STAT3}; level 1 if active inputs are exactly {IL23_e, IL21_e, IL10, RORGT, IL6_e}; level 1 if active inputs are exactly {IL23_e, IL21_e, IL10, RORGT, IL6_e, STAT3}; level 1 if active inputs are exactly {IL23_e, IL21_e, IL10, RORGT, IL6_e, IL21}; level 1 if active inputs are exactly {IL23_e, IL21_e, IL10, RORGT, IL6_e, IL21, STAT3}; level 1 if active inputs are exactly {IL23_e, IL21_e, IL10, RORGT, IL6_e, IL23}; level 1 if active inputs are exactly {IL23_e, IL21_e, IL10, RORGT, IL6_e, IL23, STAT3}; level 1 if active inputs are exactly {IL23_e, IL21_e, IL10, RORGT, IL6_e, IL23, IL21}; level 1 if active inputs are exactly {IL23_e, IL21_e, IL10, RORGT, IL6_e, IL23, IL21, STAT3}; level 1 if active inputs are exactly {IL23_e, IL21_e, IL10, IL10_e, IL6_e}; level 1 if active inputs are exactly {IL23_e, IL21_e, IL10, IL10_e, IL6_e, STAT3}; level 1 if active inputs are exactly {IL23_e, IL21_e, IL10, IL10_e, IL6_e, IL21}; level 1 if active inputs are exactly {IL23_e, IL21_e, IL10, IL10_e, IL6_e, IL21, STAT3}; level 1 if active inputs are exactly {IL23_e, IL21_e, IL10, IL10_e, IL6_e, IL23}; level 1 if active inputs are exactly {IL23_e, IL21_e, IL10, IL10_e, IL6_e, IL23, STAT3}; level 1 if active inputs are exactly {IL23_e, IL21_e, IL10, IL10_e, IL6_e, IL23, IL21}; level 1 if active inputs are exactly {IL23_e, IL21_e, IL10, IL10_e, IL6_e, IL23, IL21, STAT3}; level 1 if active inputs are exactly {IL23_e, IL21_e, IL10, IL10_e, RORGT, IL6_e}; level 1 if active inputs are exactly {IL23_e, IL21_e, IL10, IL10_e, RORGT, IL6_e, STAT3}; level 1 if active inputs are exactly {IL23_e, IL21_e, IL10, IL10_e, RORGT, IL6_e, IL21}; level 1 if active inputs are exactly {IL23_e, IL21_e, IL10, IL10_e, RORGT, IL6_e, IL21, STAT3}; level 1 if active inputs are exactly {IL23_e, IL21_e, IL10, IL10_e, RORGT, IL6_e, IL23}; level 1 if active inputs are exactly {IL23_e, IL21_e, IL10, IL10_e, RORGT, IL6_e, IL23, STAT3}; level 1 if active inputs are exactly {IL23_e, IL21_e, IL10, IL10_e, RORGT, IL6_e, IL23, IL21}; level 1 if active inputs are exactly {IL23_e, IL21_e, IL10, IL10_e, RORGT, IL6_e, IL23, IL21, STAT3}; level 1 if active inputs are exactly {IL23_e, IL21_e, IL27_e, IL6_e}; level 1 if active inputs are exactly {IL23_e, IL21_e, IL27_e, IL6_e, STAT3}; level 1 if active inputs are exactly {IL23_e, IL21_e, IL27_e, IL6_e, IL21}; level 1 if active inputs are exactly {IL23_e, IL21_e, IL27_e, IL6_e, IL21, STAT3}; level 1 if active inputs are exactly {IL23_e, IL21_e, IL27_e, IL6_e, IL23}; level 1 if active inputs are exactly {IL23_e, IL21_e, IL27_e, IL6_e, IL23, STAT3}; level 1 if active inputs are exactly {IL23_e, IL21_e, IL27_e, IL6_e, IL23, IL21}; level 1 if active inputs are exactly {IL23_e, IL21_e, IL27_e, IL6_e, IL23, IL21, STAT3}; level 1 if active inputs are exactly {IL23_e, IL21_e, IL27_e, RORGT, IL6_e}; level 1 if active inputs are exactly {IL23_e, IL21_e, IL27_e, RORGT, IL6_e, STAT3}; level 1 if active inputs are exactly {IL23_e, IL21_e, IL27_e, RORGT, IL6_e, IL21}; level 1 if active inputs are exactly {IL23_e, IL21_e, IL27_e, RORGT, IL6_e, IL21, STAT3}; level 1 if active inputs are exactly {IL23_e, IL21_e, IL27_e, RORGT, IL6_e, IL23}; level 1 if active inputs are exactly {IL23_e, IL21_e, IL27_e, RORGT, IL6_e, IL23, STAT3}; level 1 if active inputs are exactly {IL23_e, IL21_e, IL27_e, RORGT, IL6_e, IL23, IL21}; level 1 if active inputs are exactly {IL23_e, IL21_e, IL27_e, RORGT, IL6_e, IL23, IL21, STAT3}; level 1 if active inputs are exactly {IL23_e, IL21_e, IL27_e, IL10_e, IL6_e}; level 1 if active inputs are exactly {IL23_e, IL21_e, IL27_e, IL10_e, IL6_e, STAT3}; level 1 if active inputs are exactly {IL23_e, IL21_e, IL27_e, IL10_e, IL6_e, IL21}; level 1 if active inputs are exactly {IL23_e, IL21_e, IL27_e, IL10_e, IL6_e, IL21, STAT3}; level 1 if active inputs are exactly {IL23_e, IL21_e, IL27_e, IL10_e, IL6_e, IL23}; level 1 if active inputs are exactly {IL23_e, IL21_e, IL27_e, IL10_e, IL6_e, IL23, STAT3}; level 1 if active inputs are exactly {IL23_e, IL21_e, IL27_e, IL10_e, IL6_e, IL23, IL21}; level 1 if active inputs are exactly {IL23_e, IL21_e, IL27_e, IL10_e, IL6_e, IL23, IL21, STAT3}; level 1 if active inputs are exactly {IL23_e, IL21_e, IL27_e, IL10_e, RORGT, IL6_e}; level 1 if active inputs are exactly {IL23_e, IL21_e, IL27_e, IL10_e, RORGT, IL6_e, STAT3}; level 1 if active inputs are exactly {IL23_e, IL21_e, IL27_e, IL10_e, RORGT, IL6_e, IL21}; level 1 if active inputs are exactly {IL23_e, IL21_e, IL27_e, IL10_e, RORGT, IL6_e, IL21, STAT3}; level 1 if active inputs are exactly {IL23_e, IL21_e, IL27_e, IL10_e, RORGT, IL6_e, IL23}; level 1 if active inputs are exactly {IL23_e, IL21_e, IL27_e, IL10_e, RORGT, IL6_e, IL23, STAT3}; level 1 if active inputs are exactly {IL23_e, IL21_e, IL27_e, IL10_e, RORGT, IL6_e, IL23, IL21}; level 1 if active inputs are exactly {IL23_e, IL21_e, IL27_e, IL10_e, RORGT, IL6_e, IL23, IL21, STAT3}; level 1 if active inputs are exactly {IL23_e, IL21_e, IL27_e, IL10, IL6_e}; level 1 if active inputs are exactly {IL23_e, IL21_e, IL27_e, IL10, IL6_e, STAT3}; level 1 if active inputs are exactly {IL23_e, IL21_e, IL27_e, IL10, IL6_e, IL21}; level 1 if active inputs are exactly {IL23_e, IL21_e, IL27_e, IL10, IL6_e, IL21, STAT3}; level 1 if active inputs are exactly {IL23_e, IL21_e, IL27_e, IL10, IL6_e, IL23}; level 1 if active inputs are exactly {IL23_e, IL21_e, IL27_e, IL10, IL6_e, IL23, STAT3}; level 1 if active inputs are exactly {IL23_e, IL21_e, IL27_e, IL10, IL6_e, IL23, IL21}; level 1 if active inputs are exactly {IL23_e, IL21_e, IL27_e, IL10, IL6_e, IL23, IL21, STAT3}; level 1 if active inputs are exactly {IL23_e, IL21_e, IL27_e, IL10, RORGT, IL6_e}; level 1 if active inputs are exactly {IL23_e, IL21_e, IL27_e, IL10, RORGT, IL6_e, STAT3}; level 1 if active inputs are exactly {IL23_e, IL21_e, IL27_e, IL10, RORGT, IL6_e, IL21}; level 1 if active inputs are exactly {IL23_e, IL21_e, IL27_e, IL10, RORGT, IL6_e, IL21, STAT3}; level 1 if active inputs are exactly {IL23_e, IL21_e, IL27_e, IL10, RORGT, IL6_e, IL23}; level 1 if active inputs are exactly {IL23_e, IL21_e, IL27_e, IL10, RORGT, IL6_e, IL23, STAT3}; level 1 if active inputs are exactly {IL23_e, IL21_e, IL27_e, IL10, RORGT, IL6_e, IL23, IL21}; level 1 if active inputs are exactly {IL23_e, IL21_e, IL27_e, IL10, RORGT, IL6_e, IL23, IL21, STAT3}; level 1 if active inputs are exactly {IL23_e, IL21_e, IL27_e, IL10, IL10_e, IL6_e}; level 1 if active inputs are exactly {IL23_e, IL21_e, IL27_e, IL10, IL10_e, IL6_e, STAT3}; level 1 if active inputs are exactly {IL23_e, IL21_e, IL27_e, IL10, IL10_e, IL6_e, IL21}; level 1 if active inputs are exactly {IL23_e, IL21_e, IL27_e, IL10, IL10_e, IL6_e, IL21, STAT3}; level 1 if active inputs are exactly {IL23_e, IL21_e, IL27_e, IL10, IL10_e, IL6_e, IL23}; level 1 if active inputs are exactly {IL23_e, IL21_e, IL27_e, IL10, IL10_e, IL6_e, IL23, STAT3}; level 1 if active inputs are exactly {IL23_e, IL21_e, IL27_e, IL10, IL10_e, IL6_e, IL23, IL21}; level 1 if active inputs are exactly {IL23_e, IL21_e, IL27_e, IL10, IL10_e, IL6_e, IL23, IL21, STAT3}; level 1 if active inputs are exactly {IL23_e, IL21_e, IL27_e, IL10, IL10_e, RORGT, IL6_e}; level 1 if active inputs are exactly {IL23_e, IL21_e, IL27_e, IL10, IL10_e, RORGT, IL6_e, STAT3}; level 1 if active inputs are exactly {IL23_e, IL21_e, IL27_e, IL10, IL10_e, RORGT, IL6_e, IL21}; level 1 if active inputs are exactly {IL23_e, IL21_e, IL27_e, IL10, IL10_e, RORGT, IL6_e, IL21, STAT3}; level 1 if active inputs are exactly {IL23_e, IL21_e, IL27_e, IL10, IL10_e, RORGT, IL6_e, IL23}; level 1 if active inputs are exactly {IL23_e, IL21_e, IL27_e, IL10, IL10_e, RORGT, IL6_e, IL23, STAT3}; level 1 if active inputs are exactly {IL23_e, IL21_e, IL27_e, IL10, IL10_e, RORGT, IL6_e, IL23, IL21}; level 1 if active inputs are exactly {IL23_e, IL21_e, IL27_e, IL10, IL10_e, RORGT, IL6_e, IL23, IL21, STAT3}; otherwise 0
   inputs: IL27_e (activates), IL23_e (activates), STAT3 (activates), IL10 (activates), IL21_e (activates), RORGT (activates), IL21 (activates), IL6_e (activates), IL10_e (activates), IL23 (activates)
- IL10: level 1 if active inputs are exactly {NFAT, proliferation, GATA3}; level 1 if active inputs are exactly {GATA3, NFAT, proliferation, STAT3}; level 1 if active inputs are exactly {NFAT, proliferation, STAT3}; otherwise 0
   inputs: STAT3 (activates), NFAT (activates), GATA3 (activates), proliferation (activates)
- IL17: level 1 if active inputs are exactly {proliferation, STAT3, RORGT, NFAT, APC}; otherwise 0
   inputs: STAT1 (inhibits), STAT3 (activates), RORGT (activates), FOXP3 (inhibits), STAT5 (inhibits), NFAT (activates), STAT6 (inhibits), APC (activates), proliferation (activates)
- RORGT: level 1 if active inputs are exactly {STAT3, RORGT}; level 1 if active inputs are exactly {RORGT, TGFB}; level 1 if active inputs are exactly {STAT3, TGFB}; level 1 if active inputs are exactly {STAT3, RORGT, TGFB}; level 1 if active inputs are exactly {RORGT, TGFB_e}; level 1 if active inputs are exactly {RORGT, TGFB_e, TGFB}; level 1 if active inputs are exactly {STAT3, TGFB_e}; level 1 if active inputs are exactly {STAT3, TGFB_e, TGFB}; level 1 if active inputs are exactly {STAT3, RORGT, TGFB_e}; level 1 if active inputs are exactly {STAT3, RORGT, TGFB_e, TGFB}; otherwise 0
   inputs: TGFB (activates), STAT3 (activates), RORGT (activates), TGFB_e (activates)
- IL21: level 1 if active inputs are exactly {STAT3, proliferation, NFAT}; otherwise 0
   inputs: STAT3 (activates), NFAT (activates), proliferation (activates)
- FOXP3: level 1 if active inputs are exactly {FOXP3, STAT5, NFAT}; level 1 if active inputs are exactly {FOXP3, STAT5, NFAT, STAT1}; level 1 if active inputs are exactly {FOXP3, STAT5, RORGT, NFAT}; level 1 if active inputs are exactly {FOXP3, STAT5, RORGT, NFAT, STAT1}; level 1 if active inputs are exactly {FOXP3, STAT5, STAT3, NFAT}; level 1 if active inputs are exactly {FOXP3, STAT5, STAT3, NFAT, STAT1}; level 1 if active inputs are exactly {FOXP3, STAT5, STAT3, RORGT, NFAT}; level 1 if active inputs are exactly {FOXP3, STAT5, STAT3, RORGT, NFAT, STAT1}; level 1 if active inputs are exactly {STAT5, NFAT, TGFB}; level 1 if active inputs are exactly {STAT5, RORGT, NFAT, TGFB}; level 1 if active inputs are exactly {STAT5, STAT3, NFAT, TGFB}; level 1 if active inputs are exactly {FOXP3, STAT5, NFAT, TGFB}; level 1 if active inputs are exactly {FOXP3, STAT5, NFAT, STAT1, TGFB}; level 1 if active inputs are exactly {FOXP3, STAT5, RORGT, NFAT, TGFB}; level 1 if active inputs are exactly {FOXP3, STAT5, RORGT, NFAT, STAT1, TGFB}; level 1 if active inputs are exactly {FOXP3, STAT5, STAT3, NFAT, TGFB}; level 1 if active inputs are exactly {FOXP3, STAT5, STAT3, NFAT, STAT1, TGFB}; level 1 if active inputs are exactly {FOXP3, STAT5, STAT3, RORGT, NFAT, TGFB}; level 1 if active inputs are exactly {FOXP3, STAT5, STAT3, RORGT, NFAT, STAT1, TGFB}; level 1 if active inputs are exactly {STAT5, NFAT, TGFB_e}; level 1 if active inputs are exactly {STAT5, NFAT, TGFB_e, TGFB}; level 1 if active inputs are exactly {STAT5, RORGT, NFAT, TGFB_e}; level 1 if active inputs are exactly {STAT5, RORGT, NFAT, TGFB_e, TGFB}; level 1 if active inputs are exactly {STAT5, STAT3, NFAT, TGFB_e}; level 1 if active inputs are exactly {STAT5, STAT3, NFAT, TGFB_e, TGFB}; level 1 if active inputs are exactly {FOXP3, STAT5, NFAT, TGFB_e}; level 1 if active inputs are exactly {FOXP3, STAT5, NFAT, TGFB_e, TGFB}; level 1 if active inputs are exactly {FOXP3, STAT5, NFAT, STAT1, TGFB_e}; level 1 if active inputs are exactly {FOXP3, STAT5, NFAT, STAT1, TGFB_e, TGFB}; level 1 if active inputs are exactly {FOXP3, STAT5, RORGT, NFAT, TGFB_e}; level 1 if active inputs are exactly {FOXP3, STAT5, RORGT, NFAT, TGFB_e, TGFB}; level 1 if active inputs are exactly {FOXP3, STAT5, RORGT, NFAT, STAT1, TGFB_e}; level 1 if active inputs are exactly {FOXP3, STAT5, RORGT, NFAT, STAT1, TGFB_e, TGFB}; level 1 if active inputs are exactly {FOXP3, STAT5, STAT3, NFAT, TGFB_e}; level 1 if active inputs are exactly {FOXP3, STAT5, STAT3, NFAT, TGFB_e, TGFB}; level 1 if active inputs are exactly {FOXP3, STAT5, STAT3, NFAT, STAT1, TGFB_e}; level 1 if active inputs are exactly {FOXP3, STAT5, STAT3, NFAT, STAT1, TGFB_e, TGFB}; level 1 if active inputs are exactly {FOXP3, STAT5, STAT3, RORGT, NFAT, TGFB_e}; level 1 if active inputs are exactly {FOXP3, STAT5, STAT3, RORGT, NFAT, TGFB_e, TGFB}; level 1 if active inputs are exactly {FOXP3, STAT5, STAT3, RORGT, NFAT, STAT1, TGFB_e}; level 1 if active inputs are exactly {FOXP3, STAT5, STAT3, RORGT, NFAT, STAT1, TGFB_e, TGFB}; otherwise 0
   inputs: STAT1 (inhibits), TGFB (activates), STAT3 (inhibits), RORGT (inhibits), FOXP3 (activates), STAT5 (activates), TGFB_e (activates), NFAT (activates)
- IL4: level 1 if active inputs are exactly {proliferation, GATA3, NFAT}; otherwise 0
   inputs: STAT1 (inhibits), TBET (inhibits), FOXP3 (inhibits), NFAT (activates), GATA3 (activates), proliferation (activates)
- STAT5: level 1 if active inputs are exactly {IL4}; level 1 if active inputs are exactly {IL2R (threshold 1)}; level 1 if active inputs are exactly {IL2R (threshold 1), IL4}; level 1 if active inputs are exactly {IL15_e}; level 1 if active inputs are exactly {IL2R (threshold 1), IL15_e}; level 1 if active inputs are exactly {IL2R (threshold 1), IL15_e, IL4}; level 1 if active inputs are exactly {IL15_e, IL4}; level 1 if active inputs are exactly {IL4_e}; level 1 if active inputs are exactly {IL4_e, IL15_e}; level 1 if active inputs are exactly {IL4_e, IL4}; level 1 if active inputs are exactly {IL4_e, IL15_e, IL4}; level 1 if active inputs are exactly {IL2R (threshold 1), IL4_e}; level 1 if active inputs are exactly {IL2R (threshold 1), IL4_e, IL15_e}; level 1 if active inputs are exactly {IL2R (threshold 1), IL4_e, IL4}; level 1 if active inputs are exactly {IL2R (threshold 1), IL4_e, IL15_e, IL4}; level 1 if active inputs are exactly {IL2R (threshold 1), STAT5 (threshold 2)}; level 1 if active inputs are exactly {IL15_e, STAT5 (threshold 2)}; level 1 if active inputs are exactly {IL2R (threshold 1), IL15_e, STAT5 (threshold 2)}; level 2 if active inputs are exactly {IL2R (threshold 2)}; level 2 if active inputs are exactly {IL2R (threshold 2), IL4}; level 2 if active inputs are exactly {IL2R (threshold 2), IL15_e}; level 2 if active inputs are exactly {IL2R (threshold 2), IL15_e, IL4}; level 2 if active inputs are exactly {IL2R (threshold 2), IL4_e}; level 2 if active inputs are exactly {IL2R (threshold 2), IL4_e, IL4}; level 2 if active inputs are exactly {IL2R (threshold 2), IL4_e, IL15_e}; level 2 if active inputs are exactly {IL2R (threshold 2), IL4_e, IL15_e, IL4}; level 2 if active inputs are exactly {IL4, STAT5 (threshold 2)}; level 2 if active inputs are exactly {IL4_e, STAT5 (threshold 2)}; level 2 if active inputs are exactly {IL4, IL2R (threshold 1), STAT5 (threshold 2)}; level 2 if active inputs are exactly {IL4, IL2R (threshold 2), STAT5 (threshold 2)}; level 2 if active inputs are exactly {IL2R (threshold 2), STAT5 (threshold 2)}; level 2 if active inputs are exactly {IL4, IL15_e, STAT5 (threshold 2)}; level 2 if active inputs are exactly {IL4, IL2R (threshold 1), IL15_e, STAT5 (threshold 2)}; level 2 if active inputs are exactly {IL2R (threshold 2), IL15_e, STAT5 (threshold 2)}; level 2 if active inputs are exactly {IL15_e, IL4_e, STAT5 (threshold 2)}; level 2 if active inputs are exactly {IL4, IL4_e, STAT5 (threshold 2)}; level 2 if active inputs are exactly {IL4, IL15_e, IL4_e, STAT5 (threshold 2)}; level 2 if active inputs are exactly {IL2R (threshold 1), IL4_e, STAT5 (threshold 2)}; level 2 if active inputs are exactly {IL2R (threshold 1), IL15_e, IL4_e, STAT5 (threshold 2)}; level 2 if active inputs are exactly {IL4, IL2R (threshold 1), IL4_e, STAT5 (threshold 2)}; level 2 if active inputs are exactly {IL4, IL2R (threshold 1), IL15_e, IL4_e, STAT5 (threshold 2)}; level 2 if active inputs are exactly {IL2R (threshold 2), IL4_e, STAT5 (threshold 2)}; level 2 if active inputs are exactly {IL2R (threshold 2), IL15_e, IL4_e, STAT5 (threshold 2)}; level 2 if active inputs are exactly {IL4, IL2R (threshold 2), IL15_e, IL4_e, STAT5 (threshold 2)}; level 2 if active inputs are exactly {IL4, IL2R (threshold 2), IL4_e, STAT5 (threshold 2)}; level 2 if active inputs are exactly {IL4, IL2R (threshold 2), IL15_e, STAT5 (threshold 2)}; otherwise 0
   inputs: IL15_e (activates), IL4 (activates), STAT5 (activates), IL2R (activates), IL2R (activates), IL4_e (activates)
- STAT4: level 1 if active inputs are exactly {STAT1, IL12_e}; otherwise 0
   inputs: STAT1 (activates), IL12_e (activates), STAT6 (inhibits), GATA3 (inhibits)
- NFAT: level 1 if active inputs are exactly {APC}; otherwise 0
   inputs: APC (activates)
- IFNG: level 1 if active inputs are exactly {proliferation, STAT4, NFAT}; level 1 if active inputs are exactly {proliferation, TBET, NFAT}; level 1 if active inputs are exactly {proliferation, STAT4, TBET, NFAT}; otherwise 0
   inputs: TBET (activates), STAT3 (inhibits), FOXP3 (inhibits), STAT4 (activates), NFAT (activates), proliferation (activates)
- STAT6: level 1 if active inputs are exactly {IL4}; level 1 if active inputs are exactly {IL4_e}; level 1 if active inputs are exactly {IL4, IL4_e}; otherwise 0
   inputs: IL4 (activates), IL4_e (activates)
- IL2R: level 1 if active inputs are exactly {IL2}; level 2 if active inputs are exactly {IL2, IL2RA}; level 1 if active inputs are exactly {IL2_e}; level 1 if active inputs are exactly {IL2, IL2_e}; level 2 if active inputs are exactly {IL2RA, IL2_e}; level 2 if active inputs are exactly {IL2, IL2RA, IL2_e}; otherwise 0
   inputs: IL2_e (activates), IL2 (activates), IL2RA (activates)
- GATA3: level 1 if active inputs are exactly {GATA3}; level 1 if active inputs are exactly {STAT6, GATA3}; level 1 if active inputs are exactly {STAT6}; otherwise 0
   inputs: TBET (inhibits), STAT6 (activates), GATA3 (activates)
- IL2RA: level 1 if active inputs are exactly {STAT5, NFAT}; level 1 if active inputs are exactly {FOXP3, NFAT}; level 1 if active inputs are exactly {FOXP3, STAT5, NFAT}; level 1 if active inputs are exactly {NFAT, TGFB}; level 1 if active inputs are exactly {STAT5, NFAT, TGFB}; level 1 if active inputs are exactly {FOXP3, NFAT, TGFB}; level 1 if active inputs are exactly {FOXP3, STAT5, NFAT, TGFB}; level 1 if active inputs are exactly {NFAT, TGFB_e}; level 1 if active inputs are exactly {NFAT, TGFB_e, TGFB}; level 1 if active inputs are exactly {STAT5, NFAT, TGFB_e}; level 1 if active inputs are exactly {STAT5, NFAT, TGFB_e, TGFB}; level 1 if active inputs are exactly {FOXP3, NFAT, TGFB_e}; level 1 if active inputs are exactly {FOXP3, NFAT, TGFB_e, TGFB}; level 1 if active inputs are exactly {FOXP3, STAT5, NFAT, TGFB_e}; level 1 if active inputs are exactly {FOXP3, STAT5, NFAT, TGFB_e, TGFB}; level 1 if active inputs are exactly {NFAT, APC}; level 1 if active inputs are exactly {NFAT, APC, TGFB}; level 1 if active inputs are exactly {NFAT, APC, TGFB_e}; level 1 if active inputs are exactly {NFAT, APC, TGFB_e, TGFB}; level 1 if active inputs are exactly {STAT5, NFAT, APC}; level 1 if active inputs are exactly {STAT5, NFAT, APC, TGFB}; level 1 if active inputs are exactly {STAT5, NFAT, APC, TGFB_e}; level 1 if active inputs are exactly {STAT5, NFAT, APC, TGFB_e, TGFB}; level 1 if active inputs are exactly {FOXP3, NFAT, APC}; level 1 if active inputs are exactly {FOXP3, NFAT, APC, TGFB}; level 1 if active inputs are exactly {FOXP3, NFAT, APC, TGFB_e}; level 1 if active inputs are exactly {FOXP3, NFAT, APC, TGFB_e, TGFB}; level 1 if active inputs are exactly {FOXP3, STAT5, NFAT, APC}; level 1 if active inputs are exactly {FOXP3, STAT5, NFAT, APC, TGFB}; level 1 if active inputs are exactly {FOXP3, STAT5, NFAT, APC, TGFB_e}; level 1 if active inputs are exactly {FOXP3, STAT5, NFAT, APC, TGFB_e, TGFB}; otherwise 0
   inputs: TGFB (activates), FOXP3 (activates), STAT5 (activates), TGFB_e (activates), NFAT (activates), APC (activates)
- IL23: level 1 if active inputs are exactly {STAT3, proliferation, NFAT}; otherwise 0
   inputs: STAT3 (activates), NFAT (activates), proliferation (activates)
- proliferation: level 1 if active inputs are exactly {STAT5 (threshold 2)}; level 1 if active inputs are exactly {STAT5 (threshold 2), proliferation}; level 1 if active inputs are exactly {proliferation}; otherwise 0
   inputs: STAT5 (activates), proliferation (activates)

This is Reduced_Th_Differentiation (GINsim logical model, repository PlantSimLab/ADAM).



Model Generated by GINsim on February 22, 2010 8:25:36 AM CET, by removing the following nodes: IL12R, IL6R, GP130, IFNgR, IL2RG, IL12RB2, IFNGR1, NFkB, RUNX3, CD28, TCR, IL4RA, IL15R, IL21R, IL23R, smad3, IRF1, IL10RA, IL2RB, TGFbR, IL4R, IL15RA, IkB, IL10R, IL27R, IL27RA, IFNGR2, IL10RB, IL12RB1, IL6RA, IFNbR. (part 4 of 4)